Organism: Caenorhabditis elegans

Components:
hmg-3 (FACT complex subunit ssrp1-B, UniProt O01683)
spt-16 (FACT complex subunit spt-16, UniProt Q9N5R9)

Evidence: biological system reconstruction evidence based on inference from background scientific knowledge used in manual assertion (ECO:0005547)
References: PMID 30336114

Complex: FACT complex hmg-3 variant
Complex Portal accession: CPX-3890
Also called: spt-16-hmg-3 complex

FACT is an H2A-H2B histone chaperon complex that helps reorganize nucleosomes in an ATP-independent fashion. It is involved in various processes related to chromatin dynamics: DNA replication, DNA damage and repair, transcription initiation and elongation. Binds histone H2A-H2B dimers and possibly small amounts of H3H4. Facilitates RNAPol II driven transcription through chromatin by destabilizing nucleosomal structure so that one of the H2A-H2B dimers is removed upon RNA Pol II passage. Subsequently brings back the histones and thereby maintains nucleosome integrity after RNA Pol II passage. Involved in cell cycle progression and chromosomal segregation in embryos. Plays a role in the development of the anterior pharynx. The FACT complex may also include hmg-4 (P41848) instead of hmg-3 (O01683) in the FACT complex hmg-4 variant (CPX-3891). There may be some redundancy between the roles of hmg-3 and hmg-4, however, hmg-3 expression seems to be germline specific.

Gene Ontology: nematode pharynx development (GO:0160094); FACT complex (GO:0035101); histone binding (GO:0042393); nucleosome assembly (GO:0006334); nucleosome disassembly (GO:0006337); DNA binding (GO:0003677); nucleus (GO:0005634); positive regulation of cell cycle (GO:0045787)